MNXR159188: L-Histidinal NAD oxidoreductase

Reaction: L-Histidinal (MNXM1093207) + NAD(+) (MNXM8) + H2O (WATER) = NADH (MNXM10) + L-histidine (MNXM1107769)
Not balanced or not checked.
Compounds:
- L-Histidinal (MNXM1093207; biggM:htdol__L)
- NAD(+) (MNXM8; chebi:57540), C21H26N7O14P2, charge -1, SMILES NC(=O)C1=CC=C[N+]([C@@H]2O[C@H](COP(=O)([O-])OP(=O)([O-])OC[C@H]3O[C@@H](N4C=NC5=C4N=CN=C5N)[C@H](O)[C@@H]3O)[C@@H](O)[C@H]2O)=C1
- H2O (WATER; mnx:WATER), H2O, charge 0, SMILES [H]O[H]
- NADH (MNXM10; chebi:57945), C21H27N7O14P2, charge -2, SMILES NC(=O)C1=CN([C@@H]2O[C@H](COP(=O)([O-])OP(=O)([O-])OC[C@H]3O[C@@H](N4C=NC5=C4N=CN=C5N)[C@H](O)[C@@H]3O)[C@@H](O)[C@H]2O)C=CC1
- L-histidine (MNXM1107769; chebi:57595), C6H9N3O2, charge 0, SMILES [NH3+][C@@H](CC1=CNC=N1)C(=O)[O-]

The same reaction in each source database:
- BiGG LHIST (L-Histidinal NAD oxidoreductase): 2 H+ + L-Histidine + Nicotinamide adenine dinucleotide - reduced = H2O H2O + Nicotinamide adenine dinucleotide + L-Histidinal
